Kinetic measurements of one enzymatic reaction
Arabidopsis thaliana: inositol-polyphosphate 5-phosphatase (EC 3.1.3.56), IP5P12 (O80560). Source: Molecular and biochemical characterization of three WD-repeat-domain-containing inositol polyphosphate 5-phosphatases in Arabidopsis thaliana (PMID 15574849).
  forward direction; cofactor Mg2+; rate law Michaelis-Menten; recombinant; 30 °C; concentration(Mg2+) 0.0015 M, Vmax 4.067e-06 mol s^-1 g^-1, Km(D-myo-Inositol 1,4,5-trisphosphate) 0.000233 M, concentration(D-myo-Inositol 1,4,5-trisphosphate) 0 to 0.001 M
Arabidopsis thaliana: inositol-polyphosphate 5-phosphatase (EC 3.1.3.56), IP5P14 (Q9SKB7). Source: Molecular and biochemical characterization of three WD-repeat-domain-containing inositol polyphosphate 5-phosphatases in Arabidopsis thaliana (PMID 15574849).
  forward direction; cofactor Mg2+; rate law Michaelis-Menten; recombinant; 30 °C; Km(D-myo-Inositol 1,4,5-trisphosphate) 0.000395 M, Vmax 7.15e-06 mol s^-1 g^-1, concentration(D-myo-Inositol 1,4,5-trisphosphate) 0 to 0.001 M, concentration(Mg2+) 0.0015 M
Arabidopsis thaliana: inositol-polyphosphate 5-phosphatase (EC 3.1.3.56), IP5P13 (Q9SYK4). Source: Molecular and biochemical characterization of three WD-repeat-domain-containing inositol polyphosphate 5-phosphatases in Arabidopsis thaliana (PMID 15574849).
  forward direction; cofactor Mg2+; rate law Michaelis-Menten; recombinant; 30 °C; Km(D-myo-Inositol 1,4,5-trisphosphate) 0.000651 M, concentration(Mg2+) 0.0015 M, concentration(D-myo-Inositol 1,4,5-trisphosphate) 0 to 0.001 M, Vmax 9.333e-06 mol s^-1 g^-1
Bos taurus: inositol-polyphosphate 5-phosphatase (EC 3.1.3.56).
  forward direction; rate law Michaelis-Menten; pH 7.4, 37 °C; concentration(D-myo-Inositol 1,4,5-trisphosphate) 0 to 0.0001 M, Vmax 5.333e-07 mol s^-1 g^-1, Km(D-myo-Inositol 1,4,5-trisphosphate) 2.86e-05 M
Rattus norvegicus: inositol-polyphosphate 5-phosphatase (EC 3.1.3.56). Source: Pathways of dephosphorylation of 1-D-myo-inositol 1,4,5-trisphosphate in GH3 pituitary tumor cells (PMID 8392378).
  forward direction; tissue GH3 cell; activated by Mg2+; rate law Michaelis-Menten; pH 7.2, 37 °C; Km(D-myo-Inositol 1,4,5-trisphosphate) 2.3e-06 M, concentration(Mg2+) 0.004 M, Vmax 5e-09 mol s^-1 g^-1
  forward direction; tissue GH3 cell; activated by Mg2+; inhibited by 2,3-Bisphosphoglycerate; rate law Competitive inhibition; pH 7.2, 37 °C; Km(D-myo-Inositol 1,4,5-trisphosphate) 2.3e-06 M, Ki(2,3-Bisphosphoglycerate) 0.00027 M, Vmax 5e-09 mol s^-1 g^-1, concentration(Mg2+) 0.004 M
Schizosaccharomyces pombe: phosphoinositide 5-phosphatase (EC 3.1.3.36), syj1 (O43001). Source: Comparative mechanistic and substrate specificity study of inositol polyphosphate 5-phosphatase Schizosaccharomyces pombe Synaptojanin and SHIP2 (PMID 15316017).
  forward direction; cofactor Mg2+; recombinant; pH 7.4, 30 °C; Km(D-myo-Inositol 1,4,5-trisphosphate) 5.78e-05 ± 3.2e-06 M, concentration(D-myo-Inositol 1,4,5-trisphosphate) 3e-06 to 0.0003 M, concentration(Mg2+) 0.001 M, kcat/Km(D-myo-Inositol 1,4,5-trisphosphate) 2.08e+05 ± 4000 M^-1 s^-1, kcat 11.2 ± 0.4 s^-1
  forward direction; cofactor Mg2+; recombinant; pH 7.4, 30 °C; kcat 11 ± 0.2 s^-1, Km(D-myo-Inositol 1,4,5-trisphosphate) 5.57e-05 ± 2.9e-06 M, concentration(D-myo-Inositol 1,4,5-trisphosphate) 3e-06 to 0.0003 M, concentration(Mg2+) 0.001 M
  forward direction; cofactor Mg2+; recombinant; pH 7.4, 30 °C; Km(Mg2+) 0.00053 ± 4.1e-05 M, concentration(unknown compound) 4.4e-09 M, concentration(Mg2+) 0 to 0.01 M, kcat 9.64 ± 0.6 s^-1, concentration(D-myo-Inositol 1,4,5-trisphosphate) 0.0002 M, Ki(Mg2+) 0.00857 ± 0.00076 M
  forward direction; cofactor Mn2+; recombinant; pH 7.4, 30 °C; Km(Mn2+) 1.2e-05 ± 1e-06 M, Ki(Mn2+) 0.00156 ± 0.00017 M, kcat 7.48 ± 0.3 s^-1, concentration(unknown compound) 4.4e-09 M, concentration(Mn2+) 0 to 0.01 M, concentration(D-myo-Inositol 1,4,5-trisphosphate) 0.0002 M
  forward direction; cofactor Ni2+; recombinant; pH 7.4, 30 °C; concentration(unknown compound) 4.4e-09 M, Ki(Ni2+) 0.00201 ± 0.00012 M, Km(Ni2+) 6.39e-06 ± 5.6e-07 M, concentration(Ni2+) 0 to 0.01 M, kcat 5.48 ± 0.34 s^-1, concentration(D-myo-Inositol 1,4,5-trisphosphate) 0.0002 M
  forward direction; cofactor Co2+; recombinant; pH 7.4, 30 °C; kcat 7.28 ± 0.73 s^-1, concentration(D-myo-Inositol 1,4,5-trisphosphate) 0.0002 M, concentration(Co2+) 0 to 0.01 M, concentration(unknown compound) 4.4e-09 M, Km(Co2+) 1.45e-05 ± 1.1e-06 M, Ki(Co2+) 0.00325 ± 0.0002 M
  forward direction; cofactor Mg2+
  forward direction; inhibited by Ca2+; cofactor Mg2+; rate law Competitive inhibition; recombinant; pH 7.4, 30 °C; Ki(Ca2+) 0.000668 ± 7.8e-05 M, concentration(Mg2+) 0.0003 to 0.0015 M, concentration(D-myo-Inositol 1,4,5-trisphosphate) 0.0002 M, concentration(Ca2+) 0 to 0.001 M
  forward direction; cofactor Mg2+; rate law Competitive inhibition; recombinant; pH 7.4, 30 °C; Ki(1D-myo-Inositol 1,4-bisphosphate) 0.000306 ± 2.5e-05 M, concentration(Mg2+) 0.001 M
  forward direction; inhibited by Inositol 3,5,6-trisphosphate; cofactor Mg2+; rate law Competitive inhibition (rev); recombinant; pH 7.4, 30 °C; concentration(Mg2+) 0.001 M, Ki(Inositol 3,5,6-trisphosphate) 2.2e-05 ± 3e-06 M

Reaction: H2O + D-myo-Inositol 1,4,5-trisphosphate <-> Phosphate + 1D-myo-Inositol 1,4-bisphosphate (SABIO-RK)